Transport; Inner Membrane in Escherichia coli W
Subsystem of iWFL_1372, a genome-scale metabolic model of Escherichia coli W. It holds 7 reactions.

1. Cytidine transport in via proton symport (periplasm)
   Cytidine [periplasm] + H+ [periplasm] ⇌ Cytidine [cytosol] + H+ [cytosol]

2. Acetoacetate transport via proton symport  (periplasm)
   Acetoacetate [periplasm] + H+ [periplasm] ⇌ Acetoacetate [cytosol] + H+ [cytosol]

3. Butyrate transport via proton symport, reversible (periplasm)
   Butyrate (n-C4:0) [periplasm] + H+ [periplasm] ⇌ Butyrate (n-C4:0) [cytosol] + H+ [cytosol]

4. D-allose transport via ABC system (periplasm)
   D-Allose [periplasm] + ATP [cytosol] + H2O [cytosol] → ADP [cytosol] + D-Allose [cytosol] + H+ [cytosol] + Phosphate [cytosol]

5. Xanthosine transport via proton symport (periplasm)
   H+ [periplasm] + Xanthosine [periplasm] ⇌ H+ [cytosol] + Xanthosine [cytosol]

6. Uridine transport in via proton symport (periplasm)
   H+ [periplasm] + Uridine [periplasm] ⇌ H+ [cytosol] + Uridine [cytosol]

7. S-methylmethionine permease (periplasm)
   H+ [periplasm] + S-Methyl-L-methionine [periplasm] → H+ [cytosol] + S-Methyl-L-methionine [cytosol]